EC 1.1.1.426: UDP-N-acetyl-alpha-D-quinovosamine dehydrogenase (BRENDA)
Reaction: UDP-N-acetyl-alpha-D-quinovosamine + NAD(P)+ = UDP-2-acetamido-2,6-dideoxy-alpha-D-xylohex-4-ulose + NAD(P)H + H+
Class: Oxidoreductases > Acting on the CH-OH group of donors > With NAD+ or NADP+ as acceptor
Synonyms: lpsQ, UDP-2-acetamido-2,6-dideoxy-D-xylo-4-hexulose 4-reductase, UDP-2-acetamido-2,6-dideoxyhexosyl-4-ulose reductase, wbpV, wreQ
MetaCyc pathways: UDP-N-acetyl-alpha-D-quinovosamine biosynthesis

Forsberg, L.; Noel, K.; Box, J.; Carlson, R. Genetic locus and structural characterization of the biochemical defect in the O-antigenic polysaccharide of the symbiotically deficient Rhizobium etli mutant, CE166 Replacement of N-acetylquinovosamine with its hexosyl-4-ulose precursor (2003), J. Biol. Chem., 278, 51347-51359 .
Organisms: Rhizobium etli, Rhizobium etli CE3
Natural substrates and products: UDP-2-acetamido-2,6-dideoxy-alpha-D-xylohex-4-ulose + NADH + H+ -> UDP-N-acetyl-alpha-D-quinovosamine + NAD+ [Rhizobium etli, Rhizobium etli CE3]
Cofactors: NADH [Rhizobium etli]
Variants: N-acetylquinovosaminosyl residues in O-antigen polysaccharide from Rhizobium etli mutants CE166 and CE166alpha are replaced by 2-acetamido-2,6-dideoxyhexosyl-4-ulose [Rhizobium etli]
Names used: lpsQ [Rhizobium etli]; UDP-2-acetamido-2,6-dideoxyhexosyl-4-ulose reductase [Rhizobium etli]

Li, T.; Simonds, L.; Kovrigin, E.; Noel, K. In vitro biosynthesis and chemical identification of UDP-N-acetyl-D-quinovosamine (UDP-D-QuiNAc) (2014), J. Biol. Chem., 289, 18110-18120 .
Organisms: Rhizobium etli, Rhizobium etli C3
Protein: wreQ (Q6TP29) [Rhizobium etli, Rhizobium etli C3]
Natural substrates and products: UDP-2-acetamido-2,6-dideoxy-alpha-D-xylohex-4-ulose + NADH + H+ -> UDP-N-acetyl-alpha-D-quinovosamine + NAD+ [Rhizobium etli, Rhizobium etli C3]
Subunits: His6-tagged enzyme, x * 37000, SDS-PAGE [Rhizobium etli]
Cloning: His6-tagged enzyme is expressed in Escherichia coli BL21(DE3) cells [Rhizobium etli]
Purification: Ni2+ profanity immobilized metal affinity chromatography [Rhizobium etli]
Names used: UDP-2-acetamido-2,6-dideoxy-D-xylo-4-hexulose 4-reductase [Rhizobium etli]; wreQ [Rhizobium etli]

Belanger, M.; Burrows, L.; Lam, J. Functional analysis of genes responsible for the synthesis of the B-band O antigen of Pseudomonas aeruginosa serotype O6 lipopolysaccharide (1999), Microbiology, 145, 3505-3521 .
Organisms: Pseudomonas aeruginosa
Protein: serotype O6
Natural substrates and products: UDP-2-acetamido-2,6-dideoxy-alpha-D-xylohex-4-ulose + NAD(P)H + H+ -> UDP-N-acetyl-alpha-D-quinovosamine + NAD(P)+
Names used: wbpV